Pathway: gluconeogenesis
Organism: Methylocella silvestris (strain DSM 15510 / CIP 108128 / LMG 27833 / NCIMB 13906 / BL2)

Class: Carbohydrate biosynthesis

Member: Glucose-6-phosphate isomerase, gene pgi (Msil_1859), UniProt B8ENL8, EC 5.3.1.9
  alpha-D-glucose 6-phosphate = beta-D-fructose 6-phosphate [RHEA:11816]
  Location: Cytoplasm
  Evidence for the pathway: by sequence model
